Signaling by APC mutants

Organism: Homo sapiens
Source: Reactome R-HSA-4839744

APC is a large and central component of the destruction complex, which limits signaling in the absence of WNT ligand by promoting the ubiquitin-mediated degradation of beta-catenin. APC interacts with numerous components of the destruction complex, including AXINs (AXIN1 and AXIN2), GSK3s (GSK3alpha and GSK3beta), CK1, PP2A and beta-catenin, and these interactions are critical for the phosphorylation and degradation of beta-catenin (reviewed in Saito-Diaz et al, 2013). APC is itself the target of phosphorylation and K63 ubiquitination in the absence of WNT signaling and these modifications are required for its interactions with other components of the destruction complex (Tran and Polakis, 2012; Ha et al, 2004; reviewed in Stamos and Weis, 2013).
More than 85% of sporadic and hereditary colorectal tumors carry loss-of-function mutations in APC. Most of the mutations are frameshifts and result in truncated proteins that lack the SAMP motifs and the 15 and 20 aa repeats that are implicated in binding AXIN and regulating beta-catenin binding and degradation (Miyoshi et al, 1992; Nagase and Nakamura, 1993; reviewed in Segditas and Tomlinson, 2006). Cancers expressing truncated APC have high levels of cytoplasmic beta-catenin and deregulated expression of WNT target genes (Korinek et al, 1997). Approximately 15% of the colorectal tumors with wild-type APC harbor phosphodegron mutations of beta-catenin; interestingly, mutations in APC and beta-catenin are mutually exclusive events. Similar to APC-mutant tumors, beta-catenin is stabilized in these tumors and constitutive WNT target activation is detected (Morin et al, 1997; reviewed in Polakis, 2000).
PMID: 9065401, 15327768, 8756721, 8111410, 17143297, 9065402, 10921899, 22761442, 23256519, 1338904, 23169527

Part of: Signaling by WNT in cancer
Sub-pathways:
- APC truncation mutants have impaired AXIN binding
- APC truncation mutants are not K63 polyubiquitinated

Members (sub-pathways included) (14): AMER1, APC, AXIN1, CSNK1A1, GSK3B, PPP2CA, PPP2CB, PPP2R1A, PPP2R1B, PPP2R5A, PPP2R5B, PPP2R5C, PPP2R5D, PPP2R5E